A compound

Properties:
- Formula: C20H28O4
- Exact mass: 332.1988
- Mol weight: 332.4339

Classification:
- Lipids > FA  Fatty acyls > FA03 Eicosanoids > FA0307 Hydroxy/hydroperoxyeicosapentaenoic acids

Name of this compound: 5,6-Epoxy-18R-HEPE
KEGG compound C18175
Also called: 5,6-Epoxy,18R-hydroxy-7E,9E,11Z,14Z,16E-eicosapentaenoic acid

Cross-references:
- PubChem: 96024391
- ChEBI: 81561
